Organism: Homo sapiens
Category: Drug Action

Compounds and other labels in the diagram
Citric acid

Pathway: Citric acid Drug Metabolism Action Pathway (SMP0143886, PW145554)